Ap4A regulates activity of the cGAS-STING pathway
Re-evaluation of Diadenosine Tetraphosphate (Ap4A) From a Stress Metabolite to Bona Fide Secondary Messenger. Freya Ferguson, et al. Front Mol Biosci. 2020;7:606807. PMC7705103, FIGURE 4

Ap4A regulates activity of the cGAS-STING pathway. (A) LysRS suppresses activation of cGAS through two distinct mechanisms: (i) LysRS competes with cGAS for binding DNA hybrids, reducing cGAS:hybrid interactions and therefore reducing synthesis of cGAMP (ii) LysRS synthesizes Ap4A which binds to STING in the cGAMP binding pocket, delaying interactions between cGAMP and STING (). This therefore inhibits STING activation and reduces interferon expression. (B) When LysRS levels are low, it cannot successfully compete with cGAS for R:D hybrid binding. This results in efficient cGAS/R:D hybrid interactions and increased cGAMP production (). High intracellular cGAMP and low intracellular Ap4A concentrations results in efficient activation of STING and increased interferon expression.
